MNXR119263: luteolin triglucoronide beta-glucuronidase

Reaction: luteolin 7-O-[(beta-D-glucuronosyl)-(1->2)-(beta-D-glucuronide)] + beta-D-glucuronate = luteolin 7-O-[(beta-D-glucuronosyl)-(1->2)-(beta-D-glucuronide)] 4'-O-beta-D-glucuronide + H2O
Mass and charge balanced.
Compounds:
- luteolin 7-O-[(beta-D-glucuronosyl)-(1->2)-(beta-D-glucuronide)] (MNXM2129; chebi:77989), C27H23O18, charge -3, SMILES O=C1C=C(C2=CC(O)=C(O)C=C2)OC2=C1C([O-])=CC(O[C@@H]1O[C@H](C(=O)[O-])[C@@H](O)[C@H](O)[C@H]1O[C@@H]1O[C@H](C(=O)[O-])[C@@H](O)[C@H](O)[C@H]1O)=C2
- beta-D-glucuronate (MNXM728682; chebi:85313), C6H9O7, charge -1, SMILES O=C([O-])[C@H]1O[C@@H](O)[C@H](O)[C@@H](O)[C@@H]1O
- luteolin 7-O-[(beta-D-glucuronosyl)-(1->2)-(beta-D-glucuronide)] 4'-O-beta-D-glucuronide (MNXM3650; chebi:77825), C33H30O24, charge -4, SMILES O=C1C=C(C2=CC(O)=C(O[C@@H]3O[C@H](C(=O)[O-])[C@@H](O)[C@H](O)[C@H]3O)C=C2)OC2=C1C([O-])=CC(O[C@@H]1O[C@H](C(=O)[O-])[C@@H](O)[C@H](O)[C@H]1O[C@@H]1O[C@H](C(=O)[O-])[C@@H](O)[C@H](O)[C@H]1O)=C2
- H2O (WATER; mnx:WATER), H2O, charge 0, SMILES [H]O[H]
EC numbers: 3.2.1.31 (beta-glucuronidase)

The same reaction in each source database:
- MetaCyc RXN-15289 (luteolin triglucoronide beta-glucuronidase): luteolin 7-O-[beta-D-glucosyluronate-(1,2)-beta-D-glucosiduronate]-4'-O-beta-D-glucosiduronate + H2O => luteolin 7-O-beta-D-diglucuronide + beta-D-glucuronate
- ModelSEED rxn15725 (beta-D-glucuronoside glucuronosohydrolase; R08127; luteolin triglucoronide beta-glucuronidase): H2O + Luteolin 7-O-[beta-D-glucuronosyl-(1->2)-beta-D-glucuronide]-4'-O-beta-D- glucuronide = beta-D-Glucuronic acid + Luteolin 7-O-beta-D-diglucuronide
